A biosynthetic gene cluster
Organism: Kitasatospora sp. (NCBI taxon 1871188)
Biosynthetic class: NRPS, Type I (thioesterases XYI78327.1 (Type II), XYI78310.1 (Type II), XYI78305.1 (Type I); release by macrolactonization [doi:10.1021/jacs.5c13143]); PKS, Type II arylpolyene (cyclases XYI78320.1, XYI78319.1, XYI78318.1)
Locus: PX048482, positions 1-61053. Evidence linking the locus to the compound: Correlation of genomic and metabolomic data [doi:10.1021/jacs.5c13143]
Annotation: completeness unknown, quality questionable.

References: doi:10.1021/jacs.5c13143

This cluster makes Gwanacinnamycin (MIBiG BGC0003279).

Compounds
- Gwanacinnamycin: C64H88N14O13, 1260.6700 Da; SMILES O=C1[C@H]2N(C(CNC([C@H](NC([C@@H](NC([C@@H](NC([C@H](NC([C@@H](NC([C@H]([C@@H](OC([C@H](NC([C@@H](N1)CCCNC(N)=N)=O)CC3=CC=CC=C3)=O)C)NC(/C=C/C4=CC=CC=C4C)=O)=O)CC5=CC=CC=C5)=O)CC(C)C)=O)C(C)C)=O)C)=O)CCC(N)=O)=O)=O)CCC2; bioactivity: Antibiotic (antibacterial) (tested, not observed); structure evidence: Chemical derivatisation [doi:10.1021/jacs.5c13143]; NMR [doi:10.1021/jacs.5c13143]; MS/MS [doi:10.1021/jacs.5c13143]; Mass spectrometry [doi:10.1021/jacs.5c13143]